# Sesame oil (JP18/NF)
KEGG drug D03314
Also called: Sesame oil (TN)

## Properties
Source: Sesamum indicum
Component: Linoleate, Oleic acid, Sesamin, Sesamolin, Sesamol

## Efficacy
Pharmaceutic aid (ointment base, oleaginous, solvent, vehicle)

## Classification
Therapeutic category of drugs in Japan > 7  Agents not mainly for therapeutic purpose > 71  Dispensing medicines > 712  Ointment bases > 7121  Oil bases
Classification of Japanese OTC drugs > Agents for integumentary system > 55 Chilblain and chap remedies
Risk category of Japanese OTC drugs > Third-class OTC drugs > Crude drugs > Sesami oil
Traditional Chinese Medicine in Japan > Crude drugs > Drugs for external use > Drugs for external use
Crude drugs > Dicot plants: asterids > Pedaliaceae (sesame family)
Drugs listed in the Japanese Pharmacopoeia > Crude drugs

## Comment
Sesamum indicum (Pedaliaceae) seed fatty oil
Therapeutic category: 7121
Product: D03314<JP>
Product (mixture): D04798<JP>

## Cross-references
CAS: 8008-74-0
PubChem: 17397465
